Key components of the Wnt/Beta-catenin signaling pathway
WNT SIGNALING IN LIVER CANCER. Yutaka Takigawa, et al. Curr Drug Targets. ;9(11):1013-1024. PMC4446985, F1

Key components of the Wnt/β-catenin signaling pathway. Proteins shaded in gray have an inhibitory effect on the stability of β-catenin and its accumulation in the nucleus. Unshaded components have a positive influence on Wnt/β-catenin signaling. See text for details.

Candidate Homo sapiens genes, from OCR of the figure and alias matching: WNT1, FZD3, FZD2, FZD1, WNT2, WNT3, WNT4, WNT16, WNT10A, WNT5B, WNT3A, WNT9B, FZD4, FZD6, FZD7, WNT5A, AXIN2, WNT11, WNT2B, WNT9A, FZD10, DVL3, DVL2, FZD5, WNT7B, WNT8A, WNT6, WNT7A, FZD8, FZD9, WNT8B, WNT10B, APC, DVL1, AXIN1, CTNNB1
